Relations of Homo sapiens NCKIPSD in PhosphoSitePlus, through Pathway Commons

NCKIPSD has its phosphorylation controlled by SRC [PMID 23342115].